Published model iRS1597: Valine, leucine and isoleucine degradation
Organism: Arabidopsis thaliana
22 reactions and 23 genes.
The model file names no subsystems; reactions are grouped by the subsystem or pathway that their identifiers have in BiGG, VMH, KEGG or MetaCyc, so a group may be only a fragment of its pathway.

1. (S)-Methylmalonate semialdehyde:NAD+ oxidoreductase (R00935_c)
   NAD+ + CoA + (S)-Methylmalonate semialdehyde => NADH + CO2 + Propanoyl-CoA  (cytoplasm)
   Genes: ALDH6B2

2. L-Leucine:2-oxoglutarate aminotransferase (R01090_c)
   L-Glutamate + 4-Methyl-2-oxopentanoate <=> 2-Oxoglutarate + L-Leucine  (cytoplasm)

3. L-Valine:2-oxoglutarate aminotransferase (R01214_c)
   L-Glutamate + 3-Methyl-2-oxobutanoic acid <=> 2-Oxoglutarate + L-Valine  (cytoplasm)

4. L-Isoleucine:2-oxoglutarate aminotransferase (R02199_c)
   L-Glutamate + (S)-3-Methyl-2-oxopentanoic acid => 2-Oxoglutarate + L-Isoleucine  (cytoplasm)
   Genes: (BCAT-2 and ADCL) or BCAT7 or AT1G50110 or BCAT4 or BCAT3

5. 2-methylpropanoyl-CoA:enzyme N6-(dihydrolipoyl)lysine (R02662_c)
   2-Methylpropanoyl-CoA + Enzyme N6-(dihydrolipoyl)lysine => CoA + [Dihydrolipoyllysine-residue (2-methylpropanoyl)transferase]  (cytoplasm)
   Genes: BCE2

6. R07600_c
   Thiamin diphosphate + [Dihydrolipoyllysine-residue (2-methylpropanoyl)transferase] => Enzyme N6-(lipoyl)lysine + 2-Methyl-1-hydroxypropyl-ThPP  (cytoplasm)
   Genes: (AT1G21400 and BCDH BETA1 and DIN4 and AT5G09300) or AT5G34780

7. R07599_c
   CO2 + 2-Methyl-1-hydroxypropyl-ThPP => Thiamin diphosphate + H+ + 3-Methyl-2-oxobutanoic acid  (cytoplasm)
   Genes: (AT1G21400 and BCDH BETA1 and DIN4 and AT5G09300) or AT5G34780

8. R07601_c
   Thiamin diphosphate + H+ + 4-Methyl-2-oxopentanoate => CO2 + 3-Methyl-1-hydroxybutyl-ThPP  (cytoplasm)
   Genes: (AT1G21400 and BCDH BETA1 and DIN4 and AT5G09300) or AT5G34780

9. R07602_c
   Thiamin diphosphate + [Dihydrolipoyllysine-residue (2-methylpropanoyl)transferase] => Enzyme N6-(lipoyl)lysine + 3-Methyl-1-hydroxybutyl-ThPP  (cytoplasm)
   Genes: (AT1G21400 and BCDH BETA1 and DIN4 and AT5G09300) or AT5G34780

10. (S)-2-methylbutanoyl-CoA:enzyme N6-(dihydrolipoyl)lysine (R03174_c)
   Enzyme N6-(dihydrolipoyl)lysine + (S)-2-Methylbutanoyl-CoA => CoA + [Dihydrolipoyllysine-residue (2-methylpropanoyl)transferase]  (cytoplasm)
   Genes: BCE2

11. (S)-Methylmalonate semialdehyde:NAD+ oxidoreductase (R03869_c)
   H2O + NAD+ + (S)-Methylmalonate semialdehyde => NADH + 2 H+ + Methylmalonate  (cytoplasm)
   Genes: ALDH7B4

12. 3-Methylbutanoyl-CoA:(acceptor) 2,3-oxidoreductase (R04095_c)
   FAD + 3-Methylbutanoyl-CoA => FADH2 + 3-Methylcrotonyl-CoA  (cytoplasm)
   Genes: IBR3

13. 3-Hydroxyisopentyl-CoA hydro-lyase (R04137_c)
   H2O + 3-Methylcrotonyl-CoA <=> 3-Hydroxyisovaleryl-CoA  (cytoplasm)
   Genes: (MFP2 and AIM1) or ECHIA or AT4G16800

14. 3-methylbutanoyl-CoA:enzyme N6-(dihydrolipoyl)lysine (R04097_c)
   3-Methylbutanoyl-CoA + Enzyme N6-(dihydrolipoyl)lysine => CoA + [Dihydrolipoyllysine-residue (2-methylpropanoyl)transferase]  (cytoplasm)
   Genes: BCE2

15. 3-Methylcrotonoyl-CoA:carbon-dioxide ligase (ADP-forming) (R04138_c)
   ADP + Orthophosphate + 2 H+ + 3-Methylglutaconyl-CoA => ATP + HCO3- + 3-Methylcrotonyl-CoA  (cytoplasm)
   Genes: MCCB

16. 3-Hydroxy-2-methylpropanoate:NAD+ oxidoreductase (R05066_c)
   NADH + H+ + (S)-Methylmalonate semialdehyde <=> NAD+ + (S)-3-Hydroxyisobutyrate  (cytoplasm)
   Genes: MFP2 and AIM1

17. 2-methylpropanoyl-CoA:(acceptor) 2,3-oxidoreductase (R02661_c)
   FAD + 2-Methylpropanoyl-CoA => FADH2 + 2-Methylprop-2-enoyl-CoA  (cytoplasm)

18. (S)-3-Hydroxyisobutyryl-CoA hydro-lyase (R04224_c)
   H2O + 2-Methylprop-2-enoyl-CoA => (S)-3-Hydroxyisobutyryl-CoA  (cytoplasm)
   Genes: (MFP2 and AIM1) or ECHIA or AT4G16800

19. (S)-2-methylbutanoyl-CoA:acceptor 2,3-oxidoreductase (R03172_c)
   FAD + 2-Methylbutanoyl-CoA => FADH2 + 2-Methylbut-2-enoyl-CoA  (cytoplasm)

20. (2S,3S)-3-Hydroxy-2-methylbutanoyl-CoA hydro-liase (R04204_c)
   H2O + 2-Methylbut-2-enoyl-CoA => (2S,3S)-3-Hydroxy-2-methylbutanoyl-CoA  (cytoplasm)
   Genes: (MFP2 and AIM1) or ECHIA or AT4G16800

21. (2S,3S)-3-hydroxy-2-methylbutanoyl-CoA:NAD+ oxidoreductase (R04203_c)
   NAD+ + (2S,3S)-3-Hydroxy-2-methylbutanoyl-CoA <=> NADH + H+ + 2-Methylacetoacetyl-CoA  (cytoplasm)
   Genes: MFP2

22. acetyl-CoA:propanoyl-CoA 2-C-acetyltransferase; (R00927_c)
   CoA + 2-Methylacetoacetyl-CoA => Acetyl-CoA + Propanoyl-CoA  (cytoplasm)
   Genes: PKT4 or (PKT3 and KAT5)

Genes: ALDH6B2, BCAT-2, ADCL, BCAT7, AT1G50110, BCAT4, BCAT3, BCE2, ALDH7B4, IBR3, MFP2, AIM1, ECHIA, AT4G16800, MCCB, AT1G21400, BCDH BETA1, DIN4, AT5G09300, AT5G34780, PKT4, PKT3, KAT5